CRISPR-associated protein Csc2
KEGG ortholog K19121
Symbol: csc2

Genes in model organisms
* Synechocystis sp. PCC 6803: slr7012
